Increase, DGAT1 leads to Increase, Lipid droplet
Key event relationship 3547, AOP-Wiki
Upstream event: Increase, DGAT1
Downstream event: Increase, Lipid droplet

Part of:
- Mineralocorticoid Receptor Activation Leading to Increased Body Mass Index (AOP 580)